1'-[1,2-di-(9Z,12Z-octadecadienoyl)-sn-glycero-3-phospho]-3'-[1-(9Z,12Z-octadecadienoyl)-sn-glycero-3-phospho]-glycerol + (9Z,12Z)-octadecadienoyl-CoA = 1',3'-bis-[1,2-di-(9Z,12Z-octadecadienoyl)-sn-glycero-3-phospho]-glycerol + CoA
Rhea reaction RHEA:43672

Left side:
- 1'-[1,2-di-(9Z,12Z-octadecadienoyl)-sn-glycero-3-phospho]-3'-[1-(9Z,12Z-octadecadienoyl)-sn-glycero-3-phospho]-glycerol [trilinoleoyl 2-monolysocardiolipin(2−)]: CHEBI:83580; formula C63H110O16P2, charge -2; SMILES CCCCC/C=C\C/C=C\CCCCCCCC(=O)OC[C@@H](O)COP(=O)([O-])OCC(O)COP(=O)([O-])OC[C@@H](COC(=O)CCCCCCC/C=C\C/C=C\CCCCC)OC(=O)CCCCCCC/C=C\C/C=C\CCCCC
- (9Z,12Z)-octadecadienoyl-CoA [linoleoyl-CoA(4−)]: CHEBI:57383; formula C39H62N7O17P3S, charge -4; SMILES CCCCC/C=C\C/C=C\CCCCCCCC(=O)SCCNC(=O)CCNC(=O)[C@H](O)C(C)(C)COP(=O)([O-])OP(=O)([O-])OC[C@H]1O[C@@H](n2cnc3c(N)ncnc32)[C@H](O)[C@@H]1OP(=O)([O-])[O-]
Right side:
- 1',3'-bis-[1,2-di-(9Z,12Z-octadecadienoyl)-sn-glycero-3-phospho]-glycerol [tetralinoleoyl cardiolipin(2−)]: CHEBI:83581; formula C81H140O17P2, charge -2; SMILES CCCCC/C=C\C/C=C\CCCCCCCC(=O)OC[C@H](COP(=O)([O-])OCC(O)COP(=O)([O-])OC[C@@H](COC(=O)CCCCCCC/C=C\C/C=C\CCCCC)OC(=O)CCCCCCC/C=C\C/C=C\CCCCC)OC(=O)CCCCCCC/C=C\C/C=C\CCCCC
- CoA [coenzyme A(4−)]: CHEBI:57287; formula C21H32N7O16P3S, charge -4; SMILES CC(C)(COP(=O)([O-])OP(=O)([O-])OC[C@H]1O[C@@H](n2cnc3c(N)ncnc32)[C@H](O)[C@@H]1OP(=O)([O-])[O-])[C@@H](O)C(=O)NCCC(=O)NCCS
Reaction SMILES (left to right): CCCCC/C=C\C/C=C\CCCCCCCC(=O)OC[C@@H](O)COP(=O)([O-])OCC(O)COP(=O)([O-])OC[C@@H](COC(=O)CCCCCCC/C=C\C/C=C\CCCCC)OC(=O)CCCCCCC/C=C\C/C=C\CCCCC.CCCCC/C=C\C/C=C\CCCCCCCC(=O)SCCNC(=O)CCNC(=O)[C@H](O)C(C)(C)COP(=O)([O-])OP(=O)([O-])OC[C@H]1O[C@@H](N2C=NC3=C2N=CN=C3N)[C@H](O)[C@@H]1OP(=O)([O-])[O-]>>CCCCC/C=C\C/C=C\CCCCCCCC(=O)OC[C@H](COP(=O)([O-])OCC(O)COP(=O)([O-])OC[C@@H](COC(=O)CCCCCCC/C=C\C/C=C\CCCCC)OC(=O)CCCCCCC/C=C\C/C=C\CCCCC)OC(=O)CCCCCCC/C=C\C/C=C\CCCCC.CC(C)(COP(=O)([O-])OP(=O)([O-])OC[C@H]1O[C@@H](N2C=NC3=C2N=CN=C3N)[C@H](O)[C@@H]1OP(=O)([O-])[O-])[C@@H](O)C(=O)NCCC(=O)NCCS
Status: approved, chemically balanced.
Specific form of: 1'-[1,2-diacyl-sn-glycero-3-phospho],3'-[1-acyl-sn-glycero-3-phospho]-glycerol + (9Z,12Z)-octadecadienoyl-CoA = 1'-[1,2-diacyl-sn-glycero-3-phospho],3'-[1-acyl,2-(9Z,12Z)-octadecadienoyl-sn-glycero-3-phospho]-glycerol + CoA (RHEA:37675)

Enzymes curated in Swiss-Prot (4 proteins, 4 organisms):
- Homo sapiens (Human): HADHA, Trifunctional enzyme subunit alpha, mitochondrial (P40939; physiological direction left-to-right; experimental; PMID:23152787)
- Mus musculus (Mouse): Hadha, Trifunctional enzyme subunit alpha, mitochondrial (Q8BMS1; physiological direction left-to-right; by similarity)
- Rattus norvegicus (Rat): Hadha, Trifunctional enzyme subunit alpha, mitochondrial (Q64428; physiological direction left-to-right; by similarity)
- Sus scrofa (Pig): HADHA, Trifunctional enzyme subunit alpha, mitochondrial (Q29554; physiological direction left-to-right; by similarity)

Literature: PMID:23152787
